Category: Nuclear bodies;Vesicles
Organism: Homo sapiens
Source: HPA subcellular, main location

Members (2):
CLCF1, GCNT7